MAP4K1 (Homo sapiens): relations recorded in PhosphoSitePlus

MAP4K1 controls phosphorylation of CARD11 [PMID 19706536, 24548923]; LCP2 [PMID 17353368, 21983831, 22902619, 34429382]; MAP3K11 [PMID 11053428, 16831194, 18851832, 21965325, 35843311]; PSMD2 [PMID 17323924, 19413330, 19664995, 19690332, 20068231, 21044959 and 15 more].
MAP4K1 has its phosphorylation controlled by PRKD1 [PMID 15743830, 24362026, 27251275].